5 reactions in ModelSEED biochemistry, ordered through shared intermediates.

1. ATP + Acetate <=> ADP + Acetylphosphate
  ATP:acetate phosphotransferase, rxn00225; EC 2.7.2.1, 2.7.2.15; dG'0 3.2 +/- 0.4 kcal/mol (openTECR)
2. Phosphate + Acetyl-CoA <=> CoA + Acetylphosphate
  acetyl-CoA:phosphate acetyltransferase, rxn00173; EC 2.3.1.8; dG'0 2.9 +/- 0.2 kcal/mol (openTECR)
3. Aminoethanol => NH3 + Acetaldehyde
  ethanolamine ammonia-lyase (acetaldehyde-forming), rxn00539; EC 4.3.1.7; dG'0 -7.9 +/- 1.2 kcal/mol (Group contribution)
4. NAD + CoA + Acetaldehyde <=> NADH + Acetyl-CoA + H+
  acetaldehyde:NAD+ oxidoreductase (CoA-acetylating), rxn00171; EC 1.2.1.10; dG'0 -4.9 +/- 0.6 kcal/mol (openTECR)
5. NAD + Ethanol <=> NADH + H+ + Acetaldehyde
  ethanol:NAD+ oxidoreductase, rxn00543; EC 1.1.1.1, 1.1.1.71; dG'0 4.6 +/- 2.1 kcal/mol (openTECR)

Name of this MetaCyc pathway: ethanolamine utilization
Classes: Amine and Polyamine Degradation; Degradation/Utilization/Assimilation
Contains: acetaldehyde biosynthesis I; acetate and ATP formation from acetyl-CoA I; ethanol degradation I